Reduced riboflavin (cpd00739) in ModelSEED biochemistry

formula C17H22N4O6, charge 0, mass 378.0; SMILES Cc1cc2c(cc1C)N(C[C@H](O)[C@H](O)[C@H](O)CO)c1[nH]c(=O)[nH]c(=O)c1N2; InChIKey SGSVWAYHEWEQET-SCRDCRAPSA-N

Synonyms: 1-deoxy-1-(7,8-dimethyl-2,4-dioxo-1,3,4,5-tetrahydrobenzo[g]pteridin-10(2H)-yl)-D-ribitol; 4a,5-dihydroriboflavine; 7,8-dimethyl-10-(D-ribo-2,3,4,5-tetrahydroxypentyl)-4a,5-dihydroisoalloxazine; 7,8-dimethyl-10-(D-ribo-2,3,4,5-tetrahydroxypentyl)-5,10-dihydrobenzo[g]pteridine-2,4(3H,4aH)-dione

KEGG C01007; MetaCyc CPD-316; ChEBI 17607; BiGG rbflvrd

Formed in:
- NADH + H+ + Riboflavin <=> NAD + Reduced riboflavin (rxn08521, EC 1.5.1.30, 1.5.1.41)
Consumed in:
- NADP + Reduced riboflavin <=> NADPH + H+ + Riboflavin (rxn03976, EC 1.5.1.30, 1.5.1.41)
- Reduced riboflavin + 2 Aerobactin <=> 2 H+ + Riboflavin + 2 Fe+2 + 2 aerobactin minus Fe3 (rxn08147)
- Reduced riboflavin + 2 coprogen <=> 2 H+ + Riboflavin + 2 Fe+2 + 2 coprogen unloaded (no Fe(III)) (rxn08249)
- Reduced riboflavin + 2 Fe(III)hydroxamate <=> 2 H+ + Riboflavin + 2 Fe+2 + 2 Fe(III)hydoxamate, unloaded (rxn08487)
- 4 H+ + Reduced riboflavin + 2 Ferrichrome <=> Riboflavin + 2 Fe+2 + 2 Ferrichrome minus Fe(III) (rxn08497)
- Reduced riboflavin + 2 Fe-enterochlin <=> 2 H+ + Riboflavin + 2 Enterobactin + 2 Fe+2 (rxn08505)
- 4 H+ + Reduced riboflavin + 2 Ferroxamine <=> Riboflavin + 2 Fe+2 + 2 ferroxamine minus Fe(3) (rxn08513)
- Reduced riboflavin + NAD-P-OR-NOP <=> H+ + Riboflavin + NADH-P-OR-NOP (rxn22910, EC 1.5.1.41)